Predicted human protein complexes, hu.MAP 2.0, confidence level 5 of 5 (1 is the highest)

Complex 04557: SLC17A2, SLC41A3, ATP8A1, NMUR2, ANO10
Complex 04559: AKIRIN2, AKIRIN1, PRSS3, UBFD1, PSMB5, LMF1
Complex 04560: IGF2BP3, IGF2BP1, RRBP1, LARP1
Complex 04562: DCUN1D5, KANK4, TLN2, RGCC
Complex 04570: FOXN2, FOXJ1, RFX3, RFX1, RFX2
Complex 04574: EIF5AL1, BTF3L4, PRSS16, NOP58, NACA2, TPD52, IFRD2, PLIN3, MYH13, GNL3L, SYAP1, RCN2, BTF3, NHP2
Complex 04576: AKR1E2, PYGB, PYGM, PYGL, APOD, RPE
Complex 04586: SLC7A5, NCSTN
Complex 04587: APBB1IP, PLEKHH1, PLEKHH2, ZNF281, ZBTB12, LPXN, PTK2
Complex 04589: SKAP2, RGS3, RBAK, CRAT
Complex 04590: TOR1AIP1, CHCHD4, CHCHD3, APOOL, AIFM1
Complex 04593: DNASE2B, SUCO
Complex 04594: PIP4K2C, PIP4K2B
Complex 04595: AGFG2, AGFG1, ISOC1
Complex 04597: ORC3, ORC2
Complex 04602: FBXO17, SPRYD3, FBXL16, FBXL15, FBXO30, FBXO9, SARS2, ABCF3, KDM2A, FBXO4, CGB2, SKP1, SKP2, CUL1
Complex 04603: HIKESHI, AKR1E2, MTHFD1, DNM1L, SMAP1
Complex 04610: LRRTM2, CNPY4, PODN, CHAD
Complex 04612: ADAMTS12, TNNC2, FABP4, GDF5, SNRK
Complex 04615: PLEKHG3, PPP1R9B, POFUT2, CORO1C, SYNPO, SSH2, CTTN
Complex 04616: APCDD1, MUC5AC, ELANE, ICE2, CTSG, MPO
Complex 04621: SLC4A1AP, RBM11
Complex 04623: APOBEC3F, TTC31, APOBEC3D
Complex 04625: THAP11, ZBTB4, EEIG2, PRDM5
Complex 04626: GNAT3, RAB5B, RAB5C
Complex 04630: KPNA5, KPNA1, KPNA6, RNMT
Complex 04633: LRRC45, ANGEL2, PRMT8, PRMT1
Complex 04634: HBA1;HBA2, GDPD1, UPF3A, APOA2, ITIH4, ITIH2, APOC3, ORM1, A1BG, HBG1, ORM2, HBB, CFB, HPX, HBD, CA1, ALB, TF, C3, APOA4
Complex 04635: PAPOLA, CEP41
Complex 04637: PSME3IP1, RASL10B, FBXL19, RSRP1, PSME3, JPT1, CBX2
Complex 04641: USP25, CROT, CD36
Complex 04643: CTNNA3, CDH12, AXIN1, AMER1, CDH2, CDH4, CDH1, APC
Complex 04648: EPB41L4A, FOXK2, DVL3
Complex 04649: SPATA46, LONRF2, SNX24, SNX22
Complex 04650: RALGAPA2, RALGAPA1, NKIRAS2, RALGAPB, GFOD2, GFOD1, DPH7
Complex 04651: IGHMBP2, NELFCD, NELFB, NELFE, NELFA, CHL1, ANK1, APTX, BAD
Complex 04652: CEP55, BSPRY, DEAF1
Complex 04653: MAP3K7, TRIM45, AARSD1, ALMS1, MGME1, TAB1
Complex 04654: SALL2, HPS1
Complex 04660: TIMM8B, ABHD11, TIMM8A, TIMM13, BANF1, STPG3, VPS36, YBEY, PDYN